Regulated operon: sipT
Species: Bacillus subtilis 168
Database: DBTBS 4.1

Genes
Genes Synonyms Direction Genome position Function COG ID
sipT
+ 1511308..1511889 COG0681U

Operon evidence: Northern blotting
Reference: Tjalsma H, et al. (1998), Genbank AF012285

Promoters

Binding factor Regulation Location Absolute position Binding seq.(cis-element) Experimental evidence
DegU Positive ND 1511245..1511266 TTTTTTATGATAAAGTAAAAGA Tjalsma H, et al. (1998): OV RG NB

Terminator

Terminator sequence Absolute position Position from stop codon Free energy [kcal/mol] Downstream of
AAAAACGCCTTGCTGGCCTAGGACAGCAGGCGTTTTTATTTTGAAAA
     >>>>>>>>>>        <<<<<<<<<
1511893..1511919
4..30
-15.7
sipT
